3 reactions in ModelSEED biochemistry, ordered through shared intermediates.

1. D-glucose 1-epimerase (rxn01171): D-Glucose <=> beta-D-Glucose. EC 5.1.3.3; dG'0 -0.5 +/- 0.0 kcal/mol (openTECR)
2. alpha,alpha-trehalose glucohydrolase (rxn27381): H2O + TRHL <=> beta-D-Glucose + alpha-D-Glucose. EC 3.2.1.28; dG'0 -2.8 +/- 0.1 kcal/mol (openTECR)
3. ALDOSE-1-EPIMERASE-RXN.d (rxn27702): alpha-D-Glucose <=> beta-D-Glucose. EC 5.1.3.3; dG'0 -0.5 +/- 0.0 kcal/mol (openTECR)

These steps belong to the MetaCyc pathway trehalose degradation VI (periplasmic).
Classes: Trehalose Degradation; Sugar Degradation; Carbohydrate Degradation; Degradation/Utilization/Assimilation